Organism: Homo sapiens
Category: Drug Action

Description
Glipizide, also known as Glucotrol, is an oral hypoglycemic sulfonylurea medication used in Type 2 diabetes mellitus (T2DM). The main therapeutic action of the drug depends on the functional beta cells in the pancreatic islets. Sulfonylureas bind to the sulfonylurea receptor expressed on the pancreatic beta-cell plasma membrane, this binding leads to the closure of the ATP-sensitive potassium channel and reduced potassium conductance. This results in the depolarization of the pancreatic beta cell and the opening of the voltage-sensitive calcium channels. This higher concentration of intracellular calcium ions in beta cells stimulates the secretion (exocytosis) of insulin from the cells. This drug is administered as an extended release oral tablet.

Proteins
ATP-binding cassette sub-family C member 8 (ABCC8, Q09428); Voltage-dependent P/Q-type calcium channel subunit alpha-1A (CACNA1A, O00555); Voltage-dependent L-type calcium channel subunit beta-1 (CACNB1, Q02641); Voltage-dependent calcium channel subunit alpha-2/delta-2 (CACNA2D2, Q9NY47); Solute carrier family 2, facilitated glucose transporter member 2 (SLC2A2, P11168); Insulin (INS, P01308)

Compounds and other labels in the diagram
Adenosine triphosphate; Calcium; Conformational Change; D-Glucose; Glipizide; Glucose; Insulin; Potassium

References
PMID 29126136, PMID 6424440, PMID 6781341, PMID 23071876, PMID 21671119, PMID 16554811, PMID 7716548, PMID 11176968, PMID 10049321, PMID 8898206, PMID 1385409, PMID 1309651, PMID 7916667, PMID 9880589, PMID 10766861, PMID 10762351, PMID 3399500

Pathway: Glipizide Action Pathway (SMP0126142)